MNXR103380: Pyruvate decarboxylase acetoin forming

Reaction: CO2 + (R)-acetoin = H(+) + pyruvate + acetaldehyde
Mass and charge balanced.
Compounds:
- CO2 (MNXM13; chebi:16526), CO2, charge 0, SMILES O=C=O
- (R)-acetoin (MNXM664; chebi:15686), C4H8O2, charge 0, SMILES CC(=O)[C@@H](C)O
- H(+) (MNXM1; mnx:PROTON), H, charge 1, SMILES [H+]
- pyruvate (MNXM23; chebi:15361), C3H3O3, charge -1, SMILES CC(=O)C(=O)[O-]
- acetaldehyde (MNXM75; chebi:15343), C2H4O, charge 0, SMILES CC=O

The same reaction in each source database:
- BiGG PYRDC2 (Pyruvate decarboxylase acetoin forming): CO2 CO2 + R  Acetoin C4H8O2 = Acetaldehyde + H+ + Pyruvate
